Beta-adrenergic signaling pathways
Parallel effects of β-adrenoceptor blockade on cardiac function and fatty acid oxidation in the diabetic heart: Confronting the maze. Vijay Sharma, et al. World J Cardiol. 2011 Sep 26;3(9):281-302. PMC3176897, F2

β-adrenergic signaling pathways. β1-adrenergic receptors activate protein kinase A (PKA), which regulates calcium sensitivity and calcium handling. Prolonged activation of this receptor activates a harmful calmodulin-dependent protein kinase (CAMK)-II pathway which is pro-apoptotic and induces pathological remodeling. β2-adrenergic receptors also activate PKA, but prolonged activation causes a switch to Gi signaling which activates PDE4, inhibiting cAMP formation, and activates the cardioprotective phosphoinositol-3 kinase (PI3K)/protein kinase B (Akt) pathway. Desensitization of β2-adrenergic receptors by β-arrestin can recruit p38 and extracellular-signal-regulated kinase (ERK), which protect the cell from apoptosis. β3-adrenergic receptors produce a negative inotropic effect which is mediated by nitric oxide produced via the PI3K/Akt pathway.
